References for The Putative Arginine Transporter (ArgW) Family (TC 9.A.5)
============================================================

Ravcheev, D.A., A.A. Best, N. Tintle, M. Dejongh, A.L. Osterman, P.S. Novichkov, and D.A. Rodionov. (2011). Inference of the transcriptional regulatory network in Staphylococcus aureus by integration of experimental and genomics-based evidence. J. Bacteriol. 193: 3228-3240.
Rodionov, D.A., P. Hebbeln, A. Eudes, J. ter Beek, I.A. Rodionova, G.B. Erkens, D.J. Slotboom, M.S. Gelfand, A.L. Osterman, A.D. Hanson, and T. Eitinger. (2009). A novel class of modular transporters for vitamins in prokaryotes. J. Bacteriol. 191: 42-51.
Rodionov, D.A., P.S. Novichkov, E.D. Stavrovskaya, I.A. Rodionova, X. Li, M.D. Kazanov, D.A. Ravcheev, A.V. Gerasimova, A.E. Kazakov, G.Y. Kovaleva, E.A. Permina, O.N. Laikova, R. Overbeek, M.F. Romine, J.K. Fredrickson, A.P. Arkin, I. Dubchak, A.L. Osterman, and M.S. Gelfand. (2011). Comparative genomic reconstruction of transcriptional networks controlling central metabolism in the Shewanella genus. BMC Genomics 12Suppl1: S3.